Relations of Homo sapiens SPIN1 in Comparative Toxicogenomics Database, through Pathway Commons
Pathway Commons computed the links between genes from records about chemicals. Many just mean that two genes share a chemical or a treatment in the cited papers.

SPIN1 has its expression controlled by INS [PMID 28628672].
SPIN1 has its state changed by AQP7 [PMID 11972053, 32406909]; AQP9 [PMID 11972053, 19341753, 32406909]; AS3MT [PMID 28537708, 32406909]; CTSL [PMID 23968587, 32406909]; GSTO1 [PMID 16930657, 32406909]; PNP [PMID 12928150, 19248796, 32406909]; SLCO1B1 [PMID 16479312, 32406909].
SPIN1 is affected by 17beta-hydroxy-17-methylestra-4,9,11-trien-3-one [PMID 17010196]; 3-isobutyl-1-methyl-7H-xanthine [PMID 28628672]; Aflatoxin B2 alpha [PMID 30157460]; CGP 52608 [PMID 28238834]; N(alpha)-methyl-L-tryptophan [PMID 31054353]; acrolein [PMID 32699268]; aflatoxin B1 [PMID 27153756, 30157460]; all-trans-retinoic acid [PMID 33167477]; alpha-pinene [PMID 32699268]; aristolochic acid A [PMID 33212167]; arsenite(3-) [PMID 32406909]; benzo[a]pyrene [PMID 27901495, 30157460]; benzo[a]pyrene diol epoxide I [PMID 19150397]; benzo[e]pyrene [PMID 30157460]; beta-naphthoflavone [PMID 32858204]; bisphenol A [PMID 31601247]; bisphenol F [PMID 28628672]; cobalt dichloride [PMID 19320972]; copper(II) sulfate [PMID 19549813]; dexamethasone [PMID 28628672]; fulvestrant [PMID 31601247]; genistein [PMID 16705744]; hydrogen peroxide [PMID 21179406]; indometacin [PMID 28628672]; methapyrilene [PMID 30157460].
SPIN1 is affected by ozone [PMID 32699268]; valproic acid [PMID 17292431, 25979313]; volatile organic compound [PMID 32699268]; vorinostat [PMID 27188386].
SPIN1 is in a complex with G3BP1; RORA.